EC 1.1.1.86: ketol-acid reductoisomerase (NADP+) (BRENDA) (part 1 of 7)
Reaction: (2R)-2,3-dihydroxy-3-methylbutanoate + NADP+ = (2S)-2-hydroxy-2-methyl-3-oxobutanoate + NADPH + H+
Class: Oxidoreductases > Acting on the CH-OH group of donors > With NAD+ or NADP+ as acceptor
Synonyms: 2-hydroxy-3-keto acid reductoisomerase, acetohydroxy acid isomeroreductase, acetohydroxy acid reductoisomerase, acetohydroxy-acid isomeroreductase , acetohydroxy-acid reductoisomerase , acetohydroxyacid isomeroreductase, acetolactate reductoisomerase, AHAIR, AHIR, alpha-keto-beta-hydroxylacil reductoisomerase, alpha-keto-beta-hydroxylacyl reductoisomerase, class II ketol-acid reductoisomerase, dehydrogenase, dihydroxyisovalerate (isomerizing), dihydroxyisovalerate dehydrogenase (isomerizing), EC 1.1.1.89, Icl1p, Ilv5p, ilvC, IlvC-PanE, IlvC1, IlvC2, isomerase, ketol acid reducto-, isomeroreductase, KARI, ketol-acid reductoisomerase, reductoisomerase
KEGG pathways: Biosynthesis of secondary metabolites; Glycine, serine and threonine metabolism; Glyoxylate and dicarboxylate metabolism; Pantothenate and CoA biosynthesis; Valine, leucine and isoleucine biosynthesis
BRENDA pathways: isoleucine metabolism; pantothenate biosynthesis; serine metabolism
MetaCyc pathways: L-isoleucine biosynthesis I (from threonine); L-isoleucine biosynthesis II; L-isoleucine biosynthesis III; L-isoleucine biosynthesis IV; L-serine biosynthesis II; L-valine biosynthesis; formaldehyde assimilation I (serine pathway); phosphopantothenate biosynthesis I; phosphopantothenate biosynthesis III (archaea); pyruvate fermentation to isobutanol (engineered)

Protein:
- Saccharomyces cerevisiae, Salmonella enterica subsp. enterica serovar Typhimurium, Vigna radiata var. radiata, Neurospora crassa, Escherichia coli, Hordeum vulgare, Spinacia oleracea, Triticum aestivum, Pseudomonas aeruginosa, Corynebacterium glutamicum, Pisum sativum, Amaranthus retroflexus, Brassica rapa subsp. oleifera, Digitaria adscendens, Echinochloa crus-galli, Medicago sativa, Oryza sativa, Streptomyces griseus, Streptomyces pristinaespiralis, Streptomyces viridifaciens, Campylobacter jejuni, Saccharolobus solfataricus [Ryan 1974, Arfin 1969, Satyanarayana 1965, Kiritani 1966, Shematek 1973, Aulabaugh 1990, Mrachko 1992, Durner 1993, Rane 1997, Wessel 1998, Thomazeau 2000, Dumas 2001, Eom 2002, McCourt 2004, Tyagi 2005a, Leyval 2003, Ahn 2003, Zabalza 2005, Wang 2005, Tyagi 2005b, Omura 2008, Liu 2007, Wang 2007, Wang 2008, Wang 2009a]
- further papers [Liu 2009, Liu 2010, Wang 2009b, Tadrowski 2016, Verdel-Aranda 2015, Wun 2020, Chen 2019]
- a histatin-resistant derivative of Candida albicans strain 132A is used; Candida albicans [Fitzgerald-Hughes 2007]
- black nightshade; Solanum nigrum [Dumas 1994]
- gene Pi-kari1; Phytophthora infestans [Grenville-Briggs 2005]
- morning glory; Ipomoea purpurea [Dumas 1994]
- overexpressed in Escherichia coli; Spinacia oleracea [Dumas 1992, Dumas 1994, Biou 1997, Dumas 1997]
- recombinant; Escherichia coli [Chunduru 1989]
- spinach, multiple enzyme forms: iso 1, 2 and 3; Spinacia oleracea [Dumas 1989]
- strain ATCC 13032, gene ilvC; Corynebacterium glutamicum [Elisakova 2005]
- strain ATCC 15277; Salmonella enterica subsp. enterica serovar Typhimurium [Hofler 1975]
- A0A0K2AZ61; Streptomyces ambofaciens, Streptomyces ambofaciens ATCC 23877 [Verdel-Aranda 2015]
- AHRI (Q01292); Spinacia oleracea [Dumas 2001]
- D6EC76, D6ERQ9; Streptomyces lividans, Streptomyces lividans TK24 [Verdel-Aranda 2015]
- ilvC (A5U713), ilvC (P9WKJ7); Mycobacterium tuberculosis [Lin 2021]
- ilvC (A6TGG1); Klebsiella pneumoniae subsp. pneumoniae, Klebsiella pneumoniae subsp. pneumoniae ATCC 700721 [Oh 2014]
- ilvC (A6UW80); Methanococcus aeolicus, Methanococcus aeolicus DSM 17508 [Brinkmann-Chen 2013]
- ilvC (C1DFH7); Azotobacter vinelandii, Azotobacter vinelandii ATCC BAA-1303 [Cahn 2015]
- ilvC (C8WR67); Alicyclobacillus acidocaldarius subsp. acidocaldarius [Cahn 2015, Brinkmann-Chen 2013]
- ilvC (D3PT81); Meiothermus ruber, Meiothermus ruber DSM 1279 [Reisse 2015]
- ilvC (E0SRA9); Ignisphaera aggregans, Ignisphaera aggregans DSM 17230 [Cahn 2015]
- ilvC (P05793); Escherichia coli [Wong 2012]
- ilvC (P9WKJ7); Mycobacterium tuberculosis, Mycobacterium tuberculosis ATCC 25618, Mycobacterium tuberculosis H37Rv [Lv 2016, Wun 2020, Bayaraa 2020, Lin 2021, Krishna 2020, Krishna 2019]
- ilvC (Q04M32); Streptococcus pneumoniae [Kim 2019]
- ilvC (Q2FWK4); Staphylococcus aureus, Staphylococcus aureus NCTC 8325 [Yu 2020, Patel 2017, Bayaraa 2020]
- ilvC (Q4J8K9); Sulfolobus acidocaldarius, Sulfolobus acidocaldarius ATCC 33909 [Chen 2018]
- ilvC (Q57179); Corynebacterium glutamicum, Corynebacterium glutamicum ATCC 13032 [Lee 2019]
- ilvC (Q59818); Streptomyces avermitilis, Streptomyces avermitilis DSM 46492 [Verdel-Aranda 2015]
- ilvC (Q64BR7); uncultured archaeon [Cahn 2015]
- ilvC1 (Q9Z565); Streptomyces coelicolor ATCC BAA-471 [Verdel-Aranda 2015]
- ilvC2 (Q9FBT8); Streptomyces coelicolor BAA-471 [Verdel-Aranda 2015]
- ilvC2 (Q9FBT8), ilvC1 (Q9Z565); Streptomyces coelicolor [Verdel-Aranda 2015]
- Os05g0573700 (Q65XK0); Oryza sativa, Oryza sativa Japonica Group [Lee 2005, Leung 2009, Wang 2017]

Reaction and mechanism:
- (2R)-2,3-dihydroxy-3-methylbutanoate + NADP+ = (2S)-2-hydroxy-2-methyl-3-oxobutanoate + NADPH + H+ (active site structure); Escherichia coli [Tyagi 2005b]
- (2R)-2,3-dihydroxy-3-methylbutanoate + NADP+ = (2S)-2-hydroxy-2-methyl-3-oxobutanoate + NADPH + H+ (active site structure and catalytic mechanism, mechanism of induced fit, overview); Oryza sativa [Leung 2009]
- (2R)-2,3-dihydroxy-3-methylbutanoate + NADP+ = (2S)-2-hydroxy-2-methyl-3-oxobutanoate + NADPH + H+ (bifunctional enzyme that catalyses two different reactions at a common active site, an isomerization consisting of an alkyl migration, followed by an NADPH-dependent reduction of a-ketoacid); Escherichia coli [Tyagi 2005a]
- (2R)-2,3-dihydroxy-3-methylbutanoate + NADP+ = (2S)-2-hydroxy-2-methyl-3-oxobutanoate + NADPH + H+ (catalytic mechanism, overview); Oryza sativa [Liu 2009]

Natural substrates and products:
- enzyme expression is up-regulated in germinating cysts developing appressoria, which are important for interaction of pathogen and host plants tomato and potato; Phytophthora infestans [Grenville-Briggs 2005]
- structure-biological activity relationship, overview; Escherichia coli, Spinacia oleracea, Oryza sativa [Wang 2008]
- the enzyme catalyses the second reaction in the biosynthesis of the branched-chain amino acids; Escherichia coli [McCourt 2004]
- the enzyme is involved in biosynthesis of branched amino acids valine, isoleucine, and leucine, pathway overview; Corynebacterium glutamicum [Elisakova 2005]
- the enzyme is involved in biosynthesis of branched chain amino acids valine, isoleucine, and leucine, effects of KARI inhibition effects on other enzymes, such as alcohol dehydrogenase, EC 1.1.1.1, pyruvate dehydrogenase, EC 4.1.1.1, lactate dehydrogenase, EC 1.1.1.27, and alanine aminotransferase, EC 2.6.1.2, overview; Pisum sativum [Zabalza 2005]
- the enzyme is involved in the biosynthesis of the branched-chain amino acids; Pseudomonas aeruginosa, Escherichia coli [Eom 2002, Tyagi 2005a, Ahn 2003]
- (2R)-2,3-dihydroxy-3-methylbutanoate + NADP+ <=> (2S)-2-hydroxy-2-methyl-3-oxobutanoate + NADPH + H+; Escherichia coli, Oryza sativa [Tadrowski 2016]
- (2S)-2-acetolactate + NADPH -> (2R)-2,3-dihydroxyisovalerate + NADP+; Staphylococcus aureus, Staphylococcus aureus NCTC 8325 [Yu 2020]
- (R)-2,3-dihydroxy-3-methylbutanoate + NADP+ <=> (S)-2-hydroxy-2-methyl-3-oxobutanoate + NADPH + H+; Oryza sativa [Liu 2009, Leung 2009]
- (S)-2-acetolactate + NADH + H+ <=> (R)-2,3-dihydroxyisovalerate + NAD+; Ignisphaera aggregans, Azotobacter vinelandii, Alicyclobacillus acidocaldarius subsp. acidocaldarius, uncultured archaeon, Ignisphaera aggregans DSM 17230, Azotobacter vinelandii ATCC BAA-1303 [Cahn 2015]
- (S)-2-acetolactate + NADPH + H+ -> (2R)-2,3-dihydroxy-3-methylbutanoate + NADP+; Staphylococcus aureus, Staphylococcus aureus NCTC 8325, Sulfolobus acidocaldarius, Sulfolobus acidocaldarius ATCC 33909 [Yu 2020, Patel 2017, Chen 2018]
- (S)-2-acetolactate + NADPH + H+ -> (R)-2,3-dihydroxyisovalerate + NADP+ (second enzyme in the branched-chain amino acid biosynthesis pathway); Mycobacterium tuberculosis, Mycobacterium tuberculosis H37Rv [Krishna 2019]
- (S)-2-acetolactate + NADPH + H+ <=> (R)-2,3-dihydroxyisovalerate + NADP+; Ignisphaera aggregans, Azotobacter vinelandii, Alicyclobacillus acidocaldarius subsp. acidocaldarius, uncultured archaeon, Ignisphaera aggregans DSM 17230, Azotobacter vinelandii ATCC BAA-1303, Mycobacterium tuberculosis, Mycobacterium tuberculosis ATCC 25618 [Cahn 2015, Lv 2016]
- 2-aceto-2-hydroxybutyrate + NADPH + H+ <=> ? + NADP+; Mycobacterium tuberculosis, Mycobacterium tuberculosis ATCC 25618 [Lv 2016]
- 2-aceto-2-hydroxybutyrate + NADPH -> 2,3-dihydroxy-3-methylvalerate + NADP+; Corynebacterium glutamicum [Elisakova 2005]
- 2-acetolactate + NADPH + H+ -> 3-hydroxy-3-methyl-2-oxobutyrate + NADP+; Staphylococcus aureus, Staphylococcus aureus NCTC 8325 [Patel 2017]
- 2-acetolactate + NADPH -> 2,3-dihydroxyisovalerate + NADP+; Corynebacterium glutamicum [Elisakova 2005]
- 2-acetolactate + NADPH <=> 2,3-dihydroxy-3-methylbutanoate + NADP+ (enzyme of branched chain amino acid synthesis); Saccharomyces cerevisiae, Salmonella enterica subsp. enterica serovar Typhimurium, Vigna radiata var. radiata, Neurospora crassa, Escherichia coli, Spinacia oleracea, Hordeum vulgare, Ipomoea purpurea, Solanum nigrum, Triticum aestivum [Ryan 1974, Arfin 1969, Satyanarayana 1965, Kiritani 1966, Shematek 1973, Hofler 1975, Chunduru 1989, Dumas 1989, Aulabaugh 1990, Mrachko 1992, Dumas 1992, Durner 1993, Dumas 1994, Biou 1997, Rane 1997, Dumas 1997, Wessel 1998, Thomazeau 2000, Dumas 2001]
- 2-acetolactate + NADPH <=> 2,3-dihydroxy-3-methylbutanoate + NADP+ (enzyme of valine synthesis); Neurospora crassa [Kiritani 1966]
- 2-acetolactate + NADPH <=> 2,3-dihydroxy-3-methylbutanoate + NADP+ (not reversible at pH 7.5, reversible at pH 9-10); Salmonella enterica subsp. enterica serovar Typhimurium [Arfin 1969]
- 2-acetolactate + NADPH <=> 2,3-dihydroxy-3-methylbutanoate + NADP+ (second common reaction in the biosynthesis of the branched chain amino acids); Escherichia coli [Mrachko 1992]
- 2-acetolactate + NADPH <=> 2,3-dihydroxy-3-methylbutanoate + NADP+ + H+ (the enzyme is the second of the valine pathway); Corynebacterium glutamicum [Leyval 2003]
- NADPH + alpha-aceto-alpha-hydroxybutyrate -> NADP+ + ? (enzyme of isoleucine biosynthesis); Neurospora crassa [Kiritani 1966]

Substrates and products:
- KARI catalyzes two reactions: alkyl migration and reduction. Structure-function relationship, effects of ligand binding, MG2+ and NADPH, on the enzyme conformation, overview; Oryza sativa [Leung 2009]
- structure-activity relationship; Oryza sativa [Liu 2009]
- the enzyme catalyzes the isomerization of 2-oxo-3-hydroxyisovalerate to 2-acetolactate; Salmonella enterica subsp. enterica serovar Typhimurium [Arfin 1969]
- (2S)-2-aceto-2-hydroxybutyrate + NADPH + H+ -> (R)-2,3-dihydroxy-3-methylvalerate + NADP+; Corynebacterium glutamicum, Corynebacterium glutamicum ATCC 13032 [Lee 2019]
- (2S)-2-acetolactate + NADH + H+ -> (R)-2,3-dihydroxyisovalerate + NAD+ (the enzyme prefers NADPH as a cofactor rather than NADH. kcat/Km for NADPH is 322fold higher than kcat/KM for NADH); Corynebacterium glutamicum, Corynebacterium glutamicum ATCC 13032 [Lee 2019]
- (2S)-2-acetolactate + NADPH + H+ -> (2R)-2,3-dihydroxyisovalerate + NADP+; Mycobacterium tuberculosis [Lin 2021]
- (2S)-2-acetolactate + NADPH + H+ -> (2R)-2,3-dihydroxyisovalerate + NADP+ (the reaction includes the initial deprotonation of the substrate C2 hydroxy group, bridged by the two Mg2+ ions, alkyl migration from the C2-alkoxide carbon atom to the C3-carbon); Staphylococcus aureus, Staphylococcus aureus NCTC 8325 [Yu 2020]
- (2S)-2-acetolactate + NADPH + H+ -> (R)-2,3-dihydroxyisovalerate + NADP+; Streptococcus pneumoniae, Mycobacterium tuberculosis, Mycobacterium tuberculosis H37Rv [Kim 2019, Krishna 2019]
- (2S)-2-acetolactate + NADPH + H+ -> (R)-2,3-dihydroxyisovalerate + NADP+ (the enzyme prefers NADPH as a cofactor rather than NADH. kcat/Km for NADPH is 322fold higher than kcat/KM for NADH); Corynebacterium glutamicum, Corynebacterium glutamicum ATCC 13032 [Lee 2019]
- (2S)-2-acetolactate + NADPH + H+ -> 3-hydroxy-3-methyl-2-oxobutyrate + NADP+; Mycobacterium tuberculosis, Mycobacterium tuberculosis ATCC 25618, Staphylococcus aureus, Staphylococcus aureus NCTC 8325, Mycobacterium tuberculosis H37Rv [Wun 2020, Patel 2017, Krishna 2020]
- (R)-2,3-dihydroxy-3-methylbutanoate + NADP+ -> (S)-2-hydroxy-2-methyl-3-oxobutanoate + NADPH (the enzyme is involved in biosynthesis of the branched chain amino acids valine and leucine, pathway overview); Escherichia coli [Tyagi 2005b]
- (R)-2,3-dihydroxy-3-methylbutanoate + NADP+ <=> (S)-2-hydroxy-2-methyl-3-oxobutanoate + NADPH + H+ (conformational changes in a plant ketol-acid reductoisomerase upon Mg2+ and NADPH binding, overview); Oryza sativa [Leung 2009]
- (R)-2,3-dihydroxy-3-methylbutanoate + NADP+ <=> (S)-2-hydroxy-2-methyl-3-oxobutanoate + NADPH + H+ (the enzyme performs a two-step reaction of an alkyl migration followed by an NADPH-dependent reduction rection); Oryza sativa [Liu 2009]
- (S)-2-acetolactate + NADH + H+ -> (2R)-2,3-dihydroxy-3-methylbutanoate + NAD+ (the enzyme can also use NADH for efficient catalysis. Higher activity by with NADPH as compared to NADH. kcat/Km ratio of NADH/NADPH is 0.051); Sulfolobus acidocaldarius, Sulfolobus acidocaldarius ATCC 33909 [Chen 2018]
- (S)-2-acetolactate + NADH + H+ -> (R)-2,3-dihydroxyisovalerate + NAD+; Saccharolobus solfataricus [Chen 2019]
- (S)-2-acetolactate + NADH + H+ -> 2,3-dihydroxy-3-methylbutanoate + NAD+; Alicyclobacillus acidocaldarius subsp. acidocaldarius, Methanococcus aeolicus, Methanococcus aeolicus DSM 17508 [Brinkmann-Chen 2013]
- (S)-2-acetolactate + NADH + H+ <=> (R)-2,3-dihydroxyisovalerate + NAD+; Meiothermus ruber, Meiothermus ruber DSM 1279 [Reisse 2015]
- (S)-2-acetolactate + NADPH + H+ -> (2R)-2,3-dihydroxy-3-methylbutanoate + NADP+ (the enzyme can also use NADH for efficient catalysis. Higher activity by with NADPH as compared to NADH. kcat/Km ratio of NADH/NADPH is 0.051); Sulfolobus acidocaldarius, Sulfolobus acidocaldarius ATCC 33909 [Chen 2018]
- (S)-2-acetolactate + NADPH + H+ -> (R)-2,3-dihydroxyisovalerate + NADP+; Saccharolobus solfataricus [Chen 2019]
- (S)-2-acetolactate + NADPH + H+ -> 2,3-dihydroxy-3-methylbutanoate + NADP+; Alicyclobacillus acidocaldarius subsp. acidocaldarius, Methanococcus aeolicus, Methanococcus aeolicus DSM 17508 [Brinkmann-Chen 2013]
- (S)-2-acetolactate + NADPH + H+ <=> (R)-2,3-dihydroxyisovalerate + NADP+; Meiothermus ruber, Meiothermus ruber DSM 1279 [Reisse 2015]
- 2-aceto-2-hydroxybutyrate + NADP+ <=> (2R,3R)-2,3-dihydroxy-3-methylvalerate + NADPH + H+; Oryza sativa [Leung 2009]
- 2-aceto-2-hydroxybutyrate + NADPH + H+ <=> 2,3-dihydroxy-3-methylvalerate + NADP+; Hordeum vulgare [Durner 1993]
- 2-aceto-2-hydroxybutyrate + NADPH -> 2,3-dihydroxy-3-methylvalerate + NADP+ (the enzyme is involved in biosynthesis of the branched chain amino acids valine and leucine, pathway overview); Corynebacterium glutamicum [Elisakova 2005]
- 2-acetolactate + NADH + H+ <=> 2,3-dihydroxy-3-methylbutanoate + NAD+ + H+; Spinacia oleracea, Escherichia coli [Dumas 1992, Rane 1997]
- 2-acetolactate + NADP+ <=> (2R)-2,3-dihydroxy-3-isovalerate + NADPH + H+; Oryza sativa [Leung 2009]
- 2-acetolactate + NADPH + H+ -> 2,3-dihydroxy-3-methylbutanoate + NADP+; Escherichia coli, Oryza sativa [Tadrowski 2016]
- 2-acetolactate + NADPH + H+ <=> 2,3-dihydroxy-3-methylbutanoate + NADP+; Escherichia coli [Tyagi 2005a]
- 2-acetolactate + NADPH -> 2,3-dihydroxy-3-methylbutanoate + NADP+; Oryza sativa [Wang 2007]
- 2-acetolactate + NADPH -> 2,3-dihydroxyisovalerate + NADP+; Oryza sativa [Lee 2005]
- 2-acetolactate + NADPH -> 2,3-dihydroxyisovalerate + NADP+ (the enzyme is involved in biosynthesis of the branched chain amino acid isoleucine, pathway overview); Corynebacterium glutamicum [Elisakova 2005]
- 2-acetolactate + NADPH -> 3-hydroxy-3-methyl-2-oxobutyrate + NADP+; Campylobacter jejuni [Wun 2020]
- 2-glutaryl lactic acid + NADPH -> ? + NADP+; Staphylococcus aureus, Staphylococcus aureus NCTC 8325 [Yu 2020]
- 2-hydroxy-2-ethyl-3-oxobutanoate + NADPH + H+ -> 2,3-dihydroxy-2-ethyl-butanoate + NADP+; Escherichia coli [Verdel-Aranda 2015]
- 2-hydroxy-2-ethyl-3-oxobutanoate + NADPH + H+ -> 2,3-dihydroxy-2-ethylbutanoate + NADP+; Corynebacterium glutamicum, Streptomyces griseus, Streptomyces viridifaciens, Streptomyces pristinaespiralis, Streptomyces coelicolor, Streptomyces lividans, Streptomyces ambofaciens, Streptomyces avermitilis, Streptomyces ambofaciens ATCC 23877, Streptomyces lividans TK24, Streptomyces coelicolor ATCC BAA-471, Streptomyces coelicolor BAA-471, Streptomyces avermitilis DSM 46492 [Verdel-Aranda 2015]
- 2-hydroxy-2-methyl-3-oxobutanoate + NADPH + H+ -> 2,3-dihydroxy-2-methyl-butanoate + NADP+; Escherichia coli [Verdel-Aranda 2015]
- 2-hydroxy-2-methyl-3-oxobutanoate + NADPH + H+ -> 2,3-dihydroxy-2-methylbutanoate + NADP+; Corynebacterium glutamicum, Streptomyces griseus, Streptomyces viridifaciens, Streptomyces pristinaespiralis, Streptomyces coelicolor, Streptomyces lividans, Streptomyces ambofaciens, Streptomyces avermitilis, Streptomyces ambofaciens ATCC 23877, Streptomyces lividans TK24, Streptomyces coelicolor ATCC BAA-471, Streptomyces coelicolor BAA-471, Streptomyces avermitilis DSM 46492 [Verdel-Aranda 2015]
- 2-ketobutyrate + NADPH + H+ <=> ?; Escherichia coli [Tyagi 2005a]
- 2-ketoisovalerate + NADPH + H+ <=> ?; Escherichia coli [Tyagi 2005a]
- 2-ketopantoate + NADPH + H+ <=> ?; Escherichia coli [Tyagi 2005a]
- 2-ketovalerate + NADPH + H+ <=> ?; Escherichia coli [Tyagi 2005a]
- 2-methylacetoacetate + NADPH + H+ -> 3-hydroxy-2-methylbutanoate + NADP+; Corynebacterium glutamicum, Streptomyces griseus, Streptomyces viridifaciens, Streptomyces pristinaespiralis, Streptomyces coelicolor, Streptomyces lividans, Streptomyces ambofaciens, Streptomyces avermitilis, Streptomyces ambofaciens ATCC 23877, Streptomyces lividans TK24, Streptomyces coelicolor ATCC BAA-471, Streptomyces coelicolor BAA-471, Streptomyces avermitilis DSM 46492 [Verdel-Aranda 2015]
- 2-tribromomethyl acetolactic acid + NADPH -> ? + NADP+; Staphylococcus aureus, Staphylococcus aureus NCTC 8325 [Yu 2020]
- 2-trichloromethyl acetolactic acid + NADPH -> ? + NADP+; Staphylococcus aureus [Yu 2020]
- 2-trifluormethyl acetolactic acid + NADPH -> ? + NADP+; Staphylococcus aureus [Yu 2020]
- 3-hydroxy-2-ketobutyrate + NADPH + H+ <=> ?; Escherichia coli [Tyagi 2005a]
- 3-hydroxy-3-ethyl-2-oxobutanoate + NADPH + H+ -> 2,3-dihydroxy-3-ethyl-butanoate + NADP+; Escherichia coli [Verdel-Aranda 2015]
- 3-hydroxy-3-ethyl-2-oxobutanoate + NADPH + H+ -> 2,3-dihydroxy-3-ethylbutanoate + NADP+; Corynebacterium glutamicum, Streptomyces griseus, Streptomyces viridifaciens, Streptomyces pristinaespiralis, Streptomyces coelicolor, Streptomyces lividans, Streptomyces ambofaciens, Streptomyces avermitilis, Streptomyces ambofaciens ATCC 23877, Streptomyces lividans TK24, Streptomyces coelicolor ATCC BAA-471, Streptomyces coelicolor BAA-471, Streptomyces avermitilis DSM 46492 [Verdel-Aranda 2015]
- 3-hydroxy-3-methyl-2-ketobutyrate + NADP+ <=> ?; Escherichia coli [Tyagi 2005a]
- 3-hydroxy-3-methyl-2-oxobutanoate + NADPH + H+ -> 2,3-dihydroxy-3-methyl-butanoate + NADP+; Escherichia coli [Verdel-Aranda 2015]
- 3-hydroxy-3-methyl-2-oxobutanoate + NADPH + H+ -> 2,3-dihydroxy-3-methylbutanoate + NADP+; Corynebacterium glutamicum, Streptomyces griseus, Streptomyces viridifaciens, Streptomyces pristinaespiralis, Streptomyces coelicolor, Streptomyces lividans, Streptomyces ambofaciens, Streptomyces avermitilis [Verdel-Aranda 2015]
- 3-hydroxypyruvate + NADPH + H+ -> ?; Escherichia coli, Oryza sativa [Tadrowski 2016]
- 3-hydroxypyruvate + NADPH + H+ <=> ?; Escherichia coli [Tyagi 2005a]
- 3-hydroxypyruvate + NADPH + H+ <=> ? + NADP+; Mycobacterium tuberculosis, Mycobacterium tuberculosis ATCC 25618 [Lv 2016]
- acetolactate + NADPH + H+ <=> 2,3-dihydroxy-2-methylbutanoate + NADP+; Escherichia coli [Aulabaugh 1990, Mrachko 1992]
- hydroxypyruvate + NADPH + H+ -> 2,3-dihydroxypropanoate + NADP+; Corynebacterium glutamicum, Streptomyces griseus, Streptomyces viridifaciens, Streptomyces pristinaespiralis, Streptomyces coelicolor, Streptomyces lividans, Streptomyces ambofaciens, Streptomyces avermitilis, Streptomyces ambofaciens ATCC 23877, Streptomyces lividans TK24, Streptomyces coelicolor ATCC BAA-471, Streptomyces coelicolor BAA-471, Streptomyces avermitilis DSM 46492 [Verdel-Aranda 2015]
- hydroxypyruvate + NADPH + H+ -> glycerate + NADP+; Campylobacter jejuni, Mycobacterium tuberculosis, Mycobacterium tuberculosis ATCC 25618 [Wun 2020]
- hydroxypyruvate + NADPH -> glycerate + NADP+; Oryza sativa [Lee 2005]
- NADP+ + 3-hydroxy-3-methyl-2-oxobutanoate -> NADPH + acetolactate; Escherichia coli [Aulabaugh 1990]
- NADPH + 2-aceto-2-hydroxybutyrate -> NADP+ + ?; Saccharomyces cerevisiae, Salmonella enterica subsp. enterica serovar Typhimurium, Vigna radiata var. radiata, Spinacia oleracea [Ryan 1974, Arfin 1969, Satyanarayana 1965, Hofler 1975, Dumas 1989, Dumas 1992, Dumas 1997]
- NADPH + 2-aceto-2-hydroxybutyrate -> NADP+ + ? (activity is 6-10times greater than that for 2-acetolactate); Neurospora crassa [Kiritani 1966]
- NADPH + 2-acetolactate -> NADP+ + 3-hydroxy-3-methyl-2-oxobutyrate; Saccharomyces cerevisiae, Vigna radiata var. radiata, Neurospora crassa, Salmonella enterica subsp. enterica serovar Typhimurium, Escherichia coli, Spinacia oleracea, Hordeum vulgare, Ipomoea purpurea, Solanum nigrum, Triticum aestivum [Ryan 1974, Satyanarayana 1965, Kiritani 1966, Hofler 1975, Chunduru 1989, Dumas 1989, Mrachko 1992, Dumas 1992, Durner 1993, Dumas 1994, Biou 1997, Rane 1997, Dumas 1997, Wessel 1998, Thomazeau 2000, Dumas 2001]
- NADPH + 2-acetolactate -> NADP+ + 3-hydroxy-3-methyl-2-oxobutyrate (alpha-keto-beta-hydroxyisovalerate is not a free intermediate); Salmonella enterica subsp. enterica serovar Typhimurium [Arfin 1969]
- NADPH + 2-acetolactate -> NADP+ + 3-hydroxy-3-methyl-2-oxobutyrate (not reversible at pH 7.5, reversible at pH 9-10); Salmonella enterica subsp. enterica serovar Typhimurium [Arfin 1969]
- NADPH + 2-acetolactate -> NADP+ + 3-hydroxy-3-methyl-2-oxobutyrate (ordered reaction with NADPH and the acetohydroxy acid adding in that order, and dihydroxy acid released before NADP+. 4 mol of NADPH bind per mol of enzyme); Salmonella enterica subsp. enterica serovar Typhimurium [Shematek 1973]
- NADPH + 2-acetolactate <=> NADP+ + 3-hydroxy-3-methyl-2-oxobutyrate; Escherichia coli [Aulabaugh 1990]
- NADPH + 2-acetolactate <=> NADP+ + 3-hydroxy-3-methyl-2-oxobutyrate (alpha-keto-beta-hydroxyisovalerate is not a free intermediate); Salmonella enterica subsp. enterica serovar Typhimurium [Arfin 1969]
- NADPH + 2-acetolactate <=> NADP+ + 3-hydroxy-3-methyl-2-oxobutyrate (not reversible at pH 7.5, reversible at pH 9-10); Salmonella enterica subsp. enterica serovar Typhimurium [Arfin 1969]
- NADPH + 2-oxo-3-hydroxyisovalerate -> NADP+ + alpha,beta-dihydroxyisovalerate; Salmonella enterica subsp. enterica serovar Typhimurium [Arfin 1969]

References:
[Ryan 1974] Ryan, E.D.; Kohlhaw, G.B. Subcellular localization of isoleucine-valine biosynthetic enzymes in yeast (1974), J. Bacteriol., 120, 631-637.
[Arfin 1969] Arfin, S.M.; Umbarger, H.E. Purification and properties of the acetohydroxy acid isomeroreductase of Salmonella typhimurium (1969), J. Biol. Chem., 244, 1118-1127.
[Satyanarayana 1965] Satyanarayana, T.; Radhakrishnan, A.N. Biosynthesis of valine and isoleucine in plants. 3. Reductoisomerase of Phaseolus radiatus (1965), Biochim. Biophys. Acta, 110, 380-388.
[Kiritani 1966] Kiritani, K.; Narise, S.; Wagner, R.P. The reductoisomerase of Neurospora crassa (1966), J. Biol. Chem., 241, 2047-2051.
[Shematek 1973] Shematek, E.M.; Arfin, S.M.; Diven, W.F. A kinetic study of alpha-acetohydroxy acid isomeroreductase from Salmonella typhimurium (1973), Arch. Biochem. Biophys., 158, 132-138.
[Hofler 1975] Hofler, J.G.; Decedue, C.J.; Luginbuhl, G.H.; Reynolds, J.A.; Burns, R.O. The subunit structure of alpha-acetohydroxyacid isomeroreductase from Salmonella typhimurium (1975), J. Biol. Chem., 250, 877-882.
[Chunduru 1989] Chunduru, S.K.; Mrachko, G.T.; Calvo, K.C. Mechanism of ketol acid reductoisomerase--steady-state analysis and metal ion requirement (1989), Biochemistry, 28, 486-493.
[Dumas 1989] Dumas, R.; Joyard, J.; Douce, R. Purification and characterization of acetohydroxyacid reductoisomerase from spinach chloroplasts (1989), Biochem. J., 262, 971-976.
[Aulabaugh 1990] Aulabaugh, A.; Schloss, J.V. Oxalyl hydroxamates as reaction-intermediate analogues for ketol-acid reductoisomerase (1990), Biochemistry, 29, 2824-2830.
[Mrachko 1992] Mrachko, G.T.; Chunduru, S.K.; Calvo, K.C. The pH dependence of the kinetic parameters of ketol acid reductoisomerase indicates a proton shuttle mechanism for alkyl migration (1992), Arch. Biochem. Biophys., 294, 446-453.
[Dumas 1992] Dumas, R.; Job, D.; Ortholand, J.Y.; Emeric, G.; Greiner, A.; Douce, R. Isolation and kinetic properties of acetohydroxy acid isomeroreductase from spinach (Spinacia oleracea) chloroplasts overexpressed in Escherichia coli (1992), Biochem. J., 288, 865-874.
[Durner 1993] Durner, J.; Knoerzer, O.C.; Boeger, P. Ketol-acid reductoisomerase from barley (Hordeum vulgare). Purification, properties, and specific inhibition (1993), Plant Physiol., 103, 903-910.
[Dumas 1994] Dumas, R.; Cornillon-Bertrand, C.; Guigue-Talet, P.; Genix, P.; Douce, R.; Job, D. Interactions of plant acetohydroxy acid isomeroreductase with reaction intermediate analogues: correlation of the slow, competitive, inhibition kinetics of enzyme activity and herbicidal effects (1994), Biochem. J., 301, 813-820.
[Biou 1997] Biou, V.; Dumas, R.; Cohen-Addad, C.; Douce, R.; Job, D.; Pebay-Peyroula, E. The crystal structure of plant acetohydroxy acid isomeroreductase complexed with NADPH, two magnesium ions and a herbicidal transition state analog determined at 1.65 A resolution (1997), EMBO J., 16, 3405-3415.
[Rane 1997] Rane, M.J.; Calvo, K.C. Reversal of the nucleotide specificity of ketol acid reductoisomerase by site-directed mutagenesis identifies the NADPH binding site (1997), Arch. Biochem. Biophys., 338, 83-89.
[Dumas 1997] Dumas, R.; Biou, V.; Douce, R. Purification and characterization of a fusion protein of plant acetohydroxy acid synthase and acetohydroxy acid isomeroreductase (1997), FEBS Lett., 408, 156-160.
[Wessel 1998] Wessel, P.M.; Biou, V.; Douce, R.; Dumas, R. A loop deletion in the plant acetohydroxy acid isomeroreductase homodimer generates an active monomer with reduced stability and altered magnesium affinity (1998), Biochemistry, 37, 12753-12760.
[Thomazeau 2000] Thomazeau, K.; Dumas, R.; Halgand, F.; Forest, E.; Douce, R.; Biou, V. Structure of spinach acetohydroxyacid isomeroreductase complexed with its reaction product dihydroxymethylvalerate, manganese and (phospho)-ADP-ribose (2000), Acta Crystallogr. Sect. D, 56, 389-397.
[Dumas 2001] Dumas, R.; Biou, V.; Halgand, F.; Douce, R.; Duggleby, R.G. Enzymology, structure, and dynamics of acetohydroxy acid isomeroreductase (2001), Acc. Chem. Res., 34, 399-408.
[Eom 2002] Eom, S.J.; Ahn, H.J.; Yoon, H.J.; Lee, B.I.; Bae, S.H.; Baek, S.H.; Suh, S.W. Crystallization and preliminary X-ray crystallographic analysis of acetohydroxy acid isomeroreductase from Pseudomonas aeruginosa (2002), Acta Crystallogr. Sect. D, 58, 2145-2146.
[McCourt 2004] McCourt, J.A.; Tyagi, R.; Guddat, L.W.; Biou, V.; Duggleby, R.G. Facile crystallization of Escherichia coli ketol-acid reductoisomerase (2004), Acta Crystallogr. Sect. D, 60, 1432-1434.
[Tyagi 2005a] Tyagi, R.; Lee, Y.T.; Guddat, L.W.; Duggleby, R.G. Probing the mechanism of the bifunctional enzyme ketol-acid reductoisomerase by site-directed mutagenesis of the active site (2005), FEBS J., 272, 593-602.
[Leyval 2003] Leyval, D.; Uy, D.; Delaunay, S.; Goergen, J.L.; Engasser, J.M. Characterisation of the enzyme activities involved in the valine biosynthetic pathway in a valine-producing strain of Corynebacterium glutamicum (2003), J. Biotechnol., 104, 241-252.
[Ahn 2003] Ahn, H.J.; Eom, S.J.; Yoon, H.J.; Lee, B.I.; Cho, H.; Suh, S.W. Crystal structure of class I acetohydroxy acid isomeroreductase from Pseudomonas aeruginosa (2003), J. Mol. Biol., 328, 505-515.
[Elisakova 2005] Elisakova, V.; Patek, M.; Holatko, J.; Nesvera, J.; Leyval, D.; Goergen, J.L.; Delaunay, S. Feedback-resistant acetohydroxy acid synthase increases valine production in Corynebacterium glutamicum (2005), Appl. Environ. Microbiol., 71, 207-213.
[Grenville-Briggs 2005] Grenville-Briggs, L.J.; Avrova, A.O.; Bruce, C.R.; Williams, A.; Whisson, S.C.; Birch, P.R.; van West, P. Elevated amino acid biosynthesis in Phytophthora infestans during appressorium formation and potato infection (2005), Fungal Genet. Biol., 42, 244-256.
[Zabalza 2005] Zabalza, A.; Gonzalez, E.M.; Arrese-Igor, C.; Royuela, M. Fermentative metabolism is induced by inhibiting different enzymes of the branched-chain amino acid biosynthesis pathway in pea plants (2005), J. Agric. Food Chem., 53, 7486-7493.
[Wang 2005] Wang, B.L.; Duggleby, R.G.; Li, Z.M.; Wang, J.G.; Li, Y.H.; Wang, S.H.; Song, H.B. Synthesis, crystal structure and herbicidal activity of mimics of intermediates of the KARI reaction (2005), Pest Manag. Sci., 61, 407-412.
[Lee 2005] Lee, Y.; Ta, H.T.; Duggleby, R.G. Cyclopropane-1,1-dicarboxylate is a slow-, tight-binding inhibitor of rice ketol-acid reductoisomerase (2005), Plant Sci., 168, 1035-1040.
[Tyagi 2005b] Tyagi, R.; Duquerroy, S.; Navaza, J.; Guddat, L.W.; Duggleby, R.G. The crystal structure of a bacterial class II ketol-acid reductoisomerase: domain conservation and evolution (2005), Protein Sci., 14, 3089-3100.
[Fitzgerald-Hughes 2007] Fitzgerald-Hughes, D.H.; Coleman, D.C.; OConnell, B.C. Differentially expressed proteins in derivatives of Candida albicans displaying a stable histatin 3-resistant phenotype (2007), Antimicrob. Agents Chemother., 51, 2793-2800.
[Omura 2008] Omura, F. Targeting of mitochondrial Saccharomyces cerevisiae Ilv5p to the cytosol and its effect on vicinal diketone formation in brewing (2008), Appl. Microbiol. Biotechnol., 78, 503-513.
[Liu 2007] Liu, X.H.; Chen, P.Q.; Wang, B.L.; Li, Y.H.; Wang, S.H.; Li, Z.M. Synthesis, bioactivity, theoretical and molecular docking study of 1-cyano-N-substituted-cyclopropanecarboxamide as ketol-acid reductoisomerase inhibitor (2007), Bioorg. Med. Chem. Lett., 17, 3784-3788.
[Wang 2007] Wang, B.; Li, Z.; Li, Y.; Wang, S. Syntheses and biological activities of ethyl N-hydroxy-N-(substituted)phenyloxamates as KARI inhibitors (2007), Chem. Res. Chin. Univ., 23, 280-283.
[Wang 2008] Wang, B.; Li, Y.; Wang, J.; Ma, Y.; Li, Z. Molecular design, synthesis and biological activities of amidines as new ketol-acid reductoisomerase inhibitors (2008), Chin. Chem. Lett., 19, 651-654.
[Wang 2009a] Wang, B.; Ma, Y.; Li, Y.; Wang, S.; Li, Z. The design, synthesis of amide KARI inhibitors and their biological activities (2009), Front. Chem. Chin., 4, 186-190.
[Liu 2009] Liu, X.H.; Zhang, C.Y.; Guo, W.C.; Li, Y.H.; Chen, P.Q.; Wang, T.; Dong, W.L.; Wang, B.L.; Sun, H.W.; Li, Z.M. Synthesis, bioactivity and SAR study of N-(5-substituted-1,3,4-thiadiazol-2-yl)-N-cyclopropylformyl-thioureas as ketol-acid reductoisomerase inhibitors (2009), J. Enzyme Inhib. Med. Chem., 24, 545-552.
[Leung 2009] Leung, E.W.; Guddat, L.W. Conformational changes in a plant ketol-acid reductoisomerase upon Mg2+ and NADPH binding as revealed by two crystal structures (2009), J. Mol. Biol., 389, 167-182.
[Liu 2010] Liu, X.H.; Chen, P.Q.; Wang, B.L.; Dong, W.L.; Li, Y.H.; Xie, X.Q.; Li, Z.M. High throughput receptor-based virtual screening under ZINC database, synthesis, and biological evaluation of ketol-acid reductoisomerase inhibitors (2010), Chem. Biol. Drug Des., 75, 228-232.
[Wang 2009b] Wang, B.; Ma, Y.; Li, Y.; Wang, S.; Li, Z. The design, synthesis of amide KARI inhibitors and their biological activities (2009), Front. Chem., 4, 186-190.
[Wong 2012] Wong, S.H.; Lonhienne, T.G.; Winzor, D.J.; Schenk, G.; Guddat, L.W. Bacterial and plant ketol-acid reductoisomerases have different mechanisms of induced fit during the catalytic cycle (2012), J. Mol. Biol., 424, 168-179.
[Cahn 2015] Cahn, J.K.; Brinkmann-Chen, S.; Spatzal, T.; Wiig, J.A.; Buller, A.R.; Einsle, O.; Hu, Y.; Ribbe, M.W.; Arnold, F.H. Cofactor specificity motifs and the induced fit mechanism in Class I ketol-acid reductoisomerases (2015), Biochem. J., 468, 475-484.
[Oh 2014] Oh, B.R.; Heo, S.Y.; Lee, S.M.; Hong, W.K.; Park, J.M.; Jung, Y.R.; Kim, D.H.; Sohn, J.H.; Seo, J.W.; Kim, C.H. Production of 2-butanol from crude glycerol by a genetically-engineered Klebsiella pneumoniae strain (2014), Biotechnol. Lett., 36, 57-62.
[Reisse 2015] Reisse, S.; Garbe, D.; Brueck, T. Identification and optimization of a novel thermo- and solvent stable ketol-acid reductoisomerase for cell free isobutanol biosynthesis (2015), Biochimie, 108, 76-84.
[Tadrowski 2016] Tadrowski, S.; Pedroso, M.M.; Sieber, V.; Larrabee, J.A.; Guddat, L.W.; Schenk, G. Metal ions play an essential catalytic role in the mechanism of ketol-acid reductoisomerase (2016), Chemistry, 22, 7427-7436.
[Lv 2016] Lv, Y.; Kandale, A.; Wun, S.J.; McGeary, R.P.; Williams, S.J.; Kobe, B.; Sieber, V.; Schembri, M.A.; Schenk, G.; Guddat, L.W. Crystal structure of Mycobacterium tuberculosis ketol-acid reductoisomerase at 1.0 A resolution - a potential target for anti-tuberculosis drug discovery (2016), FEBS J., 283, 1184-1196.
[Verdel-Aranda 2015] Verdel-Aranda, K.; Lopez-Cortina, S.T.; Hodgson, D.A.; Barona-Gomez, F. Molecular annotation of ketol-acid reductoisomerases from Streptomyces reveals a novel amino acid biosynthesis interlock mediated by enzyme promiscuity (2015), Microb. Biotechnol., 8, 239-252.
[Brinkmann-Chen 2013] Brinkmann-Chen, S.; Flock, T.; Cahn, J.; Snow, C.; Brustad, E.; McIntosh, J.; Meinhold, P.; Zhang, L.; Arnold, F. General approach to reversing ketol-acid reductoisomerase cofactor dependence from NADPH to NADH (2013), Proc. Natl. Acad. Sci. USA, 110, 10946-10951.
[Wun 2020] Wun, S.J.; Johnson, L.A.; You, L.; McGeary, R.P.; Brueck, T.; Schenk, G.; Guddat, L.W. Inhibition studies of ketol-acid reductoisomerases from pathogenic microorganisms (2020), Arch. Biochem. Biophys., 692, 108516 .
[Wang 2017] Wang, B.L.; Zhang, L.Y.; Liu, X.H.; Ma, Y.; Zhang, Y.; Li, Z.M.; Zhang, X. Synthesis, biological activities and SAR studies of new 3-substitutedphenyl-4-substituted benzylideneamino-1,2,4-triazole Mannich bases and bis-Mannich bases as ketol-acid reductoisomerase inhibitors (2017), Bioorg. Med. Chem. Lett., 27, 5457-5462 .
[Yu 2020] Yu, M.J.; Wu, J.; Chen, S.L. Mechanism and inhibitor exploration with binuclear Mg ketol-acid reductoisomerase targeting the biosynthetic pathway of branched-chain amino acids (2020), ChemBioChem, 21, 381-391 .
[Patel 2017] Patel, K.M.; Teran, D.; Zheng, S.; Kandale, A.; Garcia, M.; Lv, Y.; Schembri, M.A.; McGeary, R.P.; Schenk, G.; Guddat, L.W. Crystal structures of Staphylococcus aureus ketol-acid reductoisomerase in complex with two transition state analogues that have biocidal activity (2017), Chemistry, 23, 18289-18295 .
[Bayaraa 2020] Bayaraa, T.; Kurz, J.L.; Patel, K.M.; Hussein, W.M.; Bilyj, J.K.; West, N.P.; Schenk, G.; McGeary, R.P.; Guddat, L.W. Discovery, synthesis and evaluation of a ketol-acid reductoisomerase inhibitor (2020), Chemistry, 26, 8958-8968 .
[Lin 2021] Lin, X.; Kurz, J.L.; Patel, K.M.; Wun, S.J.; Hussein, W.M.; Lonhienne, T.; West, N.P.; McGeary, R.P.; Schenk, G.; Guddat, L.W. Discovery of a pyrimidinedione derivative with potent inhibitory activity against Mycobacterium tuberculosis ketol-acid reductoisomerase (2021), Chemistry, 27, 3130-3141 .
[Kim 2019] Kim, G.; Shin, D.; Lee, S.; Yun, J.; Lee, S. Crystal structure of ILvC, a ketol-acid reductoisomerase, from Streptococcus pneumoniae (2019), Crystals, 9, 551 .
[Krishna 2020] Krishna, V.S.; Zheng, S.; Rekha, E.M.; Nallangi, R.; Sai Prasad, D.V.; George, S.E.; Guddat, L.W.; Sriram, D. Design and development of ((4-methoxyphenyl)carbamoyl) (5-(5-nitrothiophen-2-yl)-1,3,4-thiadiazol-2-yl)amide analogues as Mycobacterium tuberculosis ketol-acid reductoisomerase inhibitors (2020), Eur. J. Med. Chem., 193, 112178 .
[Lee 2019] Lee, D.; Hong, J.; Kim, K.J. Crystal structure and biochemical characterization of ketol-acid reductoisomerase from Corynebacterium glutamicum (2019), J. Agric. Food Chem., 67, 8527-8535 .
[Chen 2019] Chen, C.Y.; Chang, Y.C.; Lin, B.L.; Lin, K.F.; Huang, C.H.; Hsieh, D.L.; Ko, T.P.; Tsai, M.D. Use of cryo-EM To uncover structural bases of pH effect and cofactor bispecificity of ketol-acid reductoisomerase (2019), J. Am. Chem. Soc., 141, 6136-6140 .
[Krishna 2019] Krishna, V.S.; Zheng, S.; Rekha, E.M.; Guddat, L.W.; Sriram, D. Discovery and evaluation of novel Mycobacterium tuberculosis ketol-acid reductoisomerase inhibitors as therapeutic drug leads (2019), J. Comput. Aided Mol. Des., 33, 357-366 .
[Chen 2018] Chen, C.; Ko, T.; Lin, K.; Lin, B.; Huang, C.; Chiang, C.; Horng, J. NADH/NADPH bi-cofactor-utilizing and thermoactive ketol-acid reductoisomerase from Sulfolobus acidocaldarius (2018), Sci. Rep., 8, 7176 .